Relations of Homo sapiens KRT8P29 in Comparative Toxicogenomics Database, through Pathway Commons

KRT8P29 is affected by aristolochic acid A [PMID 33212167].